# (N-acetylneuraminyl)-galactosylglucosylceramide N-acetylgalactosaminyltransferase
KEGG reaction R04584

## Equation
UDP-N-acetyl-D-galactosamine + GM3 <=> UDP + N-Acetyl-D-galactosaminyl-(N-acetylneuraminyl)-D-galactosyl-D-glucosylceramide

## Compounds
* UDP (C00015, C9H14N2O12P2)
* UDP-N-acetyl-D-galactosamine (C00203, C17H27N3O17P2)
* GM3 (C04730, C42H73N2O21R)
* N-Acetyl-D-galactosaminyl-(N-acetylneuraminyl)-D-galactosyl-D-glucosylceramide (C04884, C50H86N3O26R)

## Substrate-product pairs
* UDP / UDP-N-acetyl-D-galactosamine (RC00005)
* GM3 / N-Acetyl-D-galactosaminyl-(N-acetylneuraminyl)-D-galactosyl-D-glucosylceramide (RC00049)

## Enzymes
* (N-acetylneuraminyl)-galactosylglucosylceramide N-acetylgalactosaminyltransferase (EC 2.4.1.92)

## Comment
* Same as: R05939

## Cross-references
* RHEA: 12591
